Rad9-Hus1-Rad1 complex (Rad9-Hus1-Rad1 complex [nucleoplasm])
Signalling relations curated in SPIKE. Organism: Homo sapiens.
Generated from Reactome Rad9_Hus1_Rad1_complex__nucleoplasm_1

- Complex with members: HUS1